iECS88_1305: penicillin breakdown
Organism: Escherichia coli S88
2 reactions and 4 genes.

1. Penicillin transport via outer membrane porin (PENGt1)
   Penicillin G [extracellular space] ⇌ Penicillin G [periplasm]
   Genes: phoE or ompF or ompN or ompC

2. 6 aminopenicillanic acid transport via outer membrane porin (6APAt1)
   6 Aminopenicillanic acid [extracellular space] ⇌ 6 Aminopenicillanic acid [periplasm]
   Genes: phoE or ompF or ompN or ompC